Candidate Homo sapiens genes, from OCR of the figure and alias matching: SHC1, GRB2, RAF1, MAPK12, MAPK1, CAMK4, RPS6KA1, ELK1, CREBBP, TBP, EP300, GTF2B

Caption: Graphical representation of the CREB signaling pathway downregulated in the control group (see Figure 3A). The graph was adapted from the graph generated by IPA. Blue coloring = downregulated genes, red coloring = upregulated genes. Green coloring = genes in the pathways that were not different between the biopsy/necropsy samples
Paper: Effects of repeated alcohol abstinence on within-subject prefrontal cortical gene expression in rhesus macaques. Robert Hitzemann, et al. Adv Drug Alcohol Res. 2024;4(NA). PMC11082748, F4
Pathway figure: Graphical representation of the CREB signaling pathway downregulated in the control group (see Figure 3A)
